Alum Compounds
Homo sapiens, Comparative Toxicogenomics Database, MeSH D000534

Alum Compounds results in increased secretion of protein:
- CCL2, CCL3, CCL4, CCL5, CXCL8, IL1RN (PMID 18390722)
- IL1B (PMID 22075093)

Alum Compounds results in increased secretion of protein modified form:
- CASP1 (PMID 17404311)

Alum Compounds results in decreased expression of protein:
- CD14 (PMID 18390722)

Alum Compounds results in increased expression of protein:
- CD86 (PMID 18390722)

Interactions in context:
- [Alum Compounds co-treated with K-12 lipopolysaccharide] results in increased activity of and results in increased cleavage of CASP1 protein (PMID 17404311)
- [Alum Compounds co-treated with K-12 lipopolysaccharide] results in increased secretion of CASP1 protein modified form (PMID 17404311)
- Alum Compounds promotes the reaction [N-t-butyl-n'-tetradecyl-3-tetradecylaminopropionamidine results in increased activity of CASP1 protein] (PMID 22075093)
- Alum Compounds promotes the reaction [N-t-butyl-n'-tetradecyl-3-tetradecylaminopropionamidine results in increased expression of and results in increased secretion of CASP1 protein modified form] (PMID 22075093)
- Alum Compounds results in increased activity of and results in increased cleavage of CASP1 protein (PMID 17404311)
- CASP1 protein affects the reaction [[Alum Compounds co-treated with K-12 lipopolysaccharide] results in increased secretion of IL18 protein] (PMID 17404311)
- CASP1 protein affects the reaction [[K-12 lipopolysaccharide co-treated with Alum Compounds] results in increased secretion of IL10 protein] (PMID 17404311)
- CASP1 protein affects the reaction [[Lipopolysaccharides co-treated with Alum Compounds] results in increased cleavage of and results in increased secretion of IL1B protein] (PMID 18604214)
- Alum Compounds promotes the reaction [[CSF2 protein co-treated with IL4 protein] results in increased expression of CCR7 protein] (PMID 18390722)
- Alum Compounds inhibits the reaction [[CSF2 protein co-treated with IL4 protein] results in increased expression of CD1A protein] (PMID 18390722)
- Alum Compounds inhibits the reaction [[CSF2 protein co-treated with IL4 protein] results in increased expression of CD80 protein] (PMID 18390722)
- Alum Compounds promotes the reaction [CSF2 protein results in increased expression of CD86 protein] (PMID 18390722)
- Alum Compounds promotes the reaction [[CSF2 protein co-treated with IL4 protein] results in increased expression of TFRC protein] (PMID 18390722)
- Alum Compounds inhibits the reaction [K-12 lipopolysaccharide results in increased secretion of CXCL10 protein] (PMID 17404311)
- [K-12 lipopolysaccharide co-treated with Alum Compounds] results in increased secretion of IL10 protein (PMID 17404311)
- [Alum Compounds co-treated with K-12 lipopolysaccharide] results in increased secretion of IL18 protein (PMID 17404311)
- [Alum Compounds co-treated with K-12 lipopolysaccharide] results in increased secretion of IL1B protein modified form (PMID 17404311)
- Cytochalasin B inhibits the reaction [[Alum Compounds co-treated with K-12 lipopolysaccharide] results in increased secretion of IL1B protein modified form] (PMID 17404311)
- [Lipopolysaccharides co-treated with Alum Compounds] results in increased cleavage of and results in increased secretion of IL1B protein (PMID 18604214)
- N-t-butyl-n'-tetradecyl-3-tetradecylaminopropionamidine promotes the reaction [Alum Compounds results in increased secretion of IL1B protein] (PMID 22075093)
